Reaction catalysed:
- L-tryptophanamide + H2O = L-tryptophan + NH4(+)
Rhea reactions: L-tryptophanamide + H2O = L-tryptophan + NH4(+) (RHEA:11012)

This is EC 3.5.1.57, tryptophanamidase.
Class: Hydrolases (EC 3.-.-.-) > Acting on carbon-nitrogen bonds, other than peptide bonds (EC 3.5.-.-) > In linear amides (EC 3.5.1.-)
Comments:
- Also acts on N-ethylformamide and L-tyrosinamide, and on some tryptophan dipeptides.
